Amiodarone
Canis lupus familiaris, Comparative Toxicogenomics Database, MeSH D000638

Amiodarone results in decreased activity of protein:
- SLC8A1 (PMID 15288574)

Effects on cell and tissue processes:
- Amiodarone results in decreased regulation of heart rate, in Heart (PMID 2986937)
- [Amiodarone co-treated with Polysorbates] results in increased vasodilation, in Coronary Vessels, Endothelium (PMID 15868001)
- Indomethacin inhibits the reaction [[Amiodarone co-treated with Polysorbates] results in increased vasodilation], in Coronary Vessels, Endothelium (PMID 15868001)
